A KEGG ortholog group

Reactions catalysed:
  Succinate + NAD+ <=> Fumarate + NADH + H+ (R00402)

Pathways:
  Carbon fixation pathways in prokaryotes (map00720)
  Carbon metabolism (map01200)

Modules:
  Reductive citrate cycle (Arnon-Buchanan cycle) (M00173)

This ortholog is NADH-dependent fumarate reductase subunit E.
KEGG ortholog K18560
Symbol: frdE

Cross-references:
  COG: COG0437

References:
  Miura A et al. A soluble NADH-dependent fumarate reductase in the reductive tricarboxylic acid cycle of Hydrogenobacter thermophilus TK-6. J Bacteriol 190:7170-7 (2008) doi:10.1128/JB.00747-08
